Ortholog: sorbose reductase
KEGG ortholog K17742
Symbol: SOU1
EC: 1.1.1.289

Reactions catalysed
* D-Sorbitol + NADP+ <=> L-Sorbose + NADPH + H+ (R07346)

Pathways
* Fructose and mannose metabolism (map00051)
* Metabolic pathways (map01100)

Functional classification
* Enzymes > 1. Oxidoreductases > 1.1  Acting on the CH-OH group of donors > 1.1.1  With NAD+ or NADP+ as acceptor > 1.1.1.289  sorbose reductase

Genes in model organisms
* Schizosaccharomyces pombe (fission yeast): SPOM_SPCC1739.08C, SPOM_SPAC22A12.17C, SPOM_SPAC8E11.10

Cross-references
* COG: COG1028
* GO: 0032115

References
* Greenberg JR et al. Candida albicans SOU1 encodes a sorbose reductase required for L-sorbose utilization. Yeast 22:957-69 (2005) PMID:16134116
